Relations of Homo sapiens (3E,5Z)-tetradecadienoyl-CoA(4-) in HumanCyc, through Pathway Commons
Pathway Commons derived these pairs by rule from the database's reactions. Any PMIDs belong to those reactions, and may not test the pair.

(3E,5Z)-tetradecadienoyl-CoA(4-) is used to produce (3E,5Z)-tetradecadienoate; coenzyme A(4-).